Caption: Insulin crosses the blood brain barrier (BBB) via a carrier facilitated process to activate insulin receptors in the CNS and stimulate similar signaling cascades as has been described in peripheral tissues such as skeletal muscle and adipose tissue. These insulin signaling cascades diverge following autophosphorylation of the β subunits of the insulin receptor and include the MEK/Erk pathway and the PI3/Akt pathway. Dysregulation of these pathways may occur at several sites (shown as Stop signs) and in doing so contribute to the development of hippocampal insulin resistance, including impaired BBB transport of insulin, decreased expression and/or activity of the insulin receptor, as well as modulation of the phosphorylation state of insulin receptor substrate (IRS) proteins. Decreased insulin-stimulated phosphorylation of Akt will also impact several downstream components of insulin signaling, including the trafficking of the insulin-sensitive glucose transporter GLUT4 and the activity of GSK-3β, which regulates the phosphorylation state of the microtubule associated protein Tau and the activity of FOX01 family of transcription factors. Figure adapted from [].
Paper: Stop signs in hippocampal insulin signaling: the role of insulin resistance in structural, functional and behavioral deficits. Jim R. Fadel, et al. Curr Opin Behav Sci. ;9:47-54. PMC4778085, F1
Pathway figure: Stop signs in hippocampal insulin signaling: the role of insulin resistance in structural, functional and behavioral deficits
